Pathway: L-valine biosynthesis
Organism: Uncultured archaeon GZfos26G2

Class: Amino-acid biosynthesis

Sub-pathway: L-valine from pyruvate
Step 2 of 4: Ketol-acid reductoisomerase (NAD(+)), gene ilvC, UniProt Q64BR7, EC 1.1.1.382
  (2R)-2,3-dihydroxy-3-methylbutanoate + NAD(+) = (2S)-2-acetolactate + NADH + H(+) [RHEA:30627]
  Cofactors: Mg(2+)
  Function: Involved in the biosynthesis of branched-chain amino acids (BCAA). Catalyzes an alkyl-migration followed by a ketol-acid reduction of (S)-2-acetolactate (S2AL) to yield (R)-2,3-dihydroxy-isovalerate. In the isomerase reaction, S2AL is rearranged via a Mg-dependent methyl migration to produce 3-hydroxy-3-methyl-2-ketobutyrate (HMKB). In the reductase reaction, this 2-ketoacid undergoes a metal-dependent reduction by NADH to yield (R)-2,3-dihydroxy-isovalerate.
  Evidence for the pathway: by sequence model
